Data on one enzyme class from the literature (BRENDA) (part 4 of 6)
Reaction: release of N-terminal Arg and Lys from oligopeptides when P1' is not Pro. Also acts on arylamides of Arg and Lys

KM:
- comparison of values for various peptide substrates and enzyme sources; Homo sapiens, Rattus norvegicus [Soederling 1983b]
- dependency on chloride concentration; Homo sapiens, Rattus norvegicus [Soederling 1982, Maekinen 1967b]
- dependency on pH and temperature; Rattus norvegicus [Maekinen 1967b]
- kinetics; Bacillus subtilis [Fundoiano-Hershcovitz 2005]
- 0.00003 mM for L-Arg-2-naphthylamide (mutant enzyme D406N); Rattus norvegicus [Fukasawa 2006]
- 0.000062 mM for L-Arg-2-naphthylamide (mutant enzyme E26oQ); Rattus norvegicus [Fukasawa 2006]
- 0.000064 mM for L-Arg-2-naphthylamide (mutant enzyme E268Q); Rattus norvegicus [Fukasawa 2006]
- 0.000088 mM for L-Arg-2-naphthylamide (wild type enzyme); Rattus norvegicus [Fukasawa 2006]
- 0.000099 mM for L-Arg-2-naphthylamide (mutant enzyme E256Q); Rattus norvegicus [Fukasawa 2006]
- 0.000105 mM for L-Arg-2-naphthylamide (mutant enzyme D405E); Rattus norvegicus [Fukasawa 2006]
- 0.000109 mM for L-Arg-2-naphthylamide (mutant enzyme E387Q); Rattus norvegicus [Fukasawa 2006]
- 0.000111 mM for L-Arg-2-naphthylamide (mutant enzyme E388Q); Rattus norvegicus [Fukasawa 2006]
- 0.000119 mM for L-Arg-2-naphthylamide (mutant enzyme E267Q); Rattus norvegicus [Fukasawa 2006]
- 0.000123 mM for L-Arg-2-naphthylamide (mutant enzyme D405N); Rattus norvegicus [Fukasawa 2006]
- 0.000124 mM for L-Tyr-2-naphthylamide (mutant enzyme D405A); Rattus norvegicus [Fukasawa 2006]
- 0.000125 mM for L-Arg-2-naphthylamide (mutant enzyme D315N); Rattus norvegicus [Fukasawa 2006]
- 0.000128 mM for L-Arg-2-naphthylamide (mutant enzyme E410Q); Rattus norvegicus [Fukasawa 2006]
- 0.00014 mM for L-Lys-2-naphthylamide (wild type enzyme); Rattus norvegicus [Fukasawa 2006]
- 0.000183 mM for L-Arg-2-naphthylamide (metal-substituted enzyme form Co(II)-Ap-B, at pH 7.4 and 25°C); Rattus norvegicus [Hirose 2006]
- 0.000197 mM for L-Tyr-2-naphthylamide (wild type enzyme); Rattus norvegicus [Fukasawa 2006]
- 0.000213 mM for L-Lys-2-naphthylamide (mutant enzyme D405E); Rattus norvegicus [Fukasawa 2006]
- 0.000267 mM for L-Arg-2-naphthylamide (recombinant Ap-B, at pH 7.4 and 25°C); Rattus norvegicus [Hirose 2006]
- 0.000384 mM for L-Arg-2-naphthylamide (mutant enzyme E414Q); Rattus norvegicus [Fukasawa 2006]
- 0.000578 mM for L-Arg-2-naphthylamide (mutant enzyme D405A); Rattus norvegicus [Fukasawa 2006]
- 0.0026 mM for L-Arg-beta-naphthylamide (enzyme I); Streptococcus mitis [Hiraoka 1983]
- 0.00318 mM for Arg-4-methylcoumaryl-7-amide (pH 7.5, 37°C); Homo sapiens [Tanioka 2003]
- 0.005 mM for Arg-Lys-somatostatin-14; Rattus norvegicus [Foulon 2004]
- 0.014 mM for Arg-alpha-atrial natriuretic factor1-20; Rattus norvegicus [Foulon 2004]
- 0.0157 mM for kallidin (pH 7.4, 37°C, wild-type); Homo sapiens [Ogawa 2014]
- 0.0159 mM for Arg-7-amido-4-methylcoumarin (pH 5.0, 37°C); Latilactobacillus sakei [Sanz 2002]
- 0.0169 mM for L-Lys-2-naphthylamide (mutant enzyme D405A); Rattus norvegicus [Fukasawa 2006]
- 0.02 mM for L-Arg-2-naphthylamide; Rattus norvegicus [Foulon 2004]
- 0.02 mM for L-Arg-beta-naphthylamide; Rattus norvegicus [Cadel 1995]
- 0.021 mM for Arg-Met-enkephalin (pH 7.4, 37°C, wild-type); Homo sapiens [Ogawa 2014]
- 0.0251 mM for Met-enkephalin (pH 7.4, 37°C, wild-type); Homo sapiens [Ogawa 2014]
- 0.026 mM for Lys-7-amido-4-methylcoumarin (pH 5.0, 37°C); Latilactobacillus sakei [Sanz 2002]
- 0.036 mM for L-Lys-2-naphthylamide; Rattus norvegicus [Foulon 2004]
- 0.038 mM for L-Arg-beta-naphthylamide (enzyme II); Streptococcus mitis [Hiraoka 1983]
- 0.043 mM for L-Ala-Ala-Pro-Leu-4-nitroanilide (pH 7.2, -1°C); Colwellia psychrerythraea [Huston 2004]
- 0.0453 mM for L-Arg-2-naphthylamide (pH 7.4, 37°C, mutant Y441F); Rattus norvegicus [Cadel 2015]
- 0.048 mM for L-Arg-7-amido-4-methylcoumarin; Rattus norvegicus [Hwang 2007]
- 0.048 mM for L-Arg-7-amido-4-methylcoumarin (at pH 7.4 and 28°C); Rattus norvegicus [Cadel 2019]
- 0.051 mM for Arg-4-nitroanilide (pH 7.8, 37°C); Streptococcus gordonii [Goldstein 2002]
- 0.0529 mM for L-Arg-7-amido-4-methylcoumarin (wild type enzyme, at pH 7.4 and 37°C); Homo sapiens [Ohnishi 2015]
- 0.0533 mM for Arg 4-methylcoumarin 7-amide (pH 7.4, 37°C, wild-type); Homo sapiens [Ogawa 2014]
- 0.0544 mM for L-Lys-4-nitroanilide (pH 7.5, 37°C); Ustilago maydis [Mercado-Flores 2004]
- 0.058 mM for Arg-neurokinin A; Rattus norvegicus [Foulon 2004]
- 0.058 mM for L-Ala-Ala-Pro-Leu-4-nitroanilide (pH 7.2, 9°C); Colwellia psychrerythraea [Huston 2004]
- 0.06 mM for L-Arg-2-naphthylamide (pH 7.4, 37°C, mutant Y229H); Rattus norvegicus [Cadel 2015]
- 0.0651 mM for kallidin (pH 7.4, 37°C, mutant Q169N); Homo sapiens [Ogawa 2014]
- 0.07 mM for arginyl-4-methylcoumarin 7-amide (enzyme I); Homo sapiens [Mantle 1984]
- 0.072 mM for L-Ala-Ala-Pro-Leu-4-nitroanilide (pH 7.2, 19°C); Colwellia psychrerythraea [Huston 2004]
- 0.0774 mM for Arg 4-methylcoumarin 7-amide (pH 7.4, 37°C, mutant Q169N); Homo sapiens [Ogawa 2014]
- 0.091 mM for L-Arg-7-amido-4-methylcoumarin; Bos taurus [Hwang 2007]
- 0.0987 mM for L-Arg-2-naphthylamide (pH 7.4, 37°C, mutant Y409F); Rattus norvegicus [Cadel 2015]
- 0.1 mM for N-naphthalen-2-yl-L-argininamide; Capra aegagrus [Bogra 2009b]
- 0.1 mM for N-naphthalen-2-yl-L-argininamide (free enzyme); Capra aegagrus [Bogra 2009a]
- 0.108 mM for L-Arg-2-naphthylamide; Rattus norvegicus [Pham 2007]
- 0.111 mM for Arg-Leu-enkephalin; Rattus norvegicus [Foulon 2004]
- 0.111 mM for Arg-Met-enkephalin (pH 7.4, 37°C, mutant Q169N); Homo sapiens [Ogawa 2014]
- 0.12 mM for L-Lys-beta-naphthylamide; Sus scrofa [Kawata 1980b]
- 0.125 mM for Arg-Met-enkephalin; Rattus norvegicus [Foulon 2004]
- 0.135 mM for L-Lys-2-naphthylamide; Rattus norvegicus [Pham 2007]
- 0.162 mM for L-Arg-2-naphthylamide (pH 7.4, 37°C, wild-type); Rattus norvegicus [Cadel 2015]
- 0.183 mM for Arg-beta-naphthylamide (Co(II)-Ap-B); Rattus norvegicus [Hirose 2006]
- 0.2 mM for N-naphthalen-2-yl-L-argininamide (immobilized enzyme); Capra aegagrus [Bogra 2009a]
- 0.208 mM for L-Arg-7-amido-4-methylcoumarin (mutant enzyme F297Y, at pH 7.4 and 37°C); Homo sapiens [Ohnishi 2015]
- 0.267 mM for Arg-beta-naphthylamide (Ap-B); Rattus norvegicus [Hirose 2006]
- 0.27 mM for arginyl-4-methylcoumarin 7-amide (enzyme II); Homo sapiens [Mantle 1984]
- 0.28 mM for lysyl-4-methylcoumarin 7-amide (enzyme I); Homo sapiens [Mantle 1984]
- 0.3 mM for L-Arg-beta-naphthylamide; Homo sapiens [Nagata 1991]
- 0.323 mM for L-Lys-7-amido-4-methylcoumarin (wild type enzyme, at pH 7.4 and 37°C); Homo sapiens [Ohnishi 2015]
- 0.333 mM for L-Lys-2-naphthylamide; Rattus norvegicus [Hui 2006]
- 0.36 mM for L-Lys-beta-naphthylamide; Rattus norvegicus [Cadel 1995]
- 0.36 mM for Met-enkephalin (pH 7.4, 37°C, mutant Q169N); Homo sapiens [Ogawa 2014]
- 0.381 mM for Lys 4-methylcoumarin 7-amide (pH 7.4, 37°C, wild-type); Homo sapiens [Ogawa 2014]
- 0.4 mM for lysyl-4-methylcoumarin 7-amide (enzyme II); Homo sapiens [Mantle 1984]
- 0.568 mM for Lys 4-methylcoumarin 7-amide (pH 7.4, 37°C, mutant Q169N); Homo sapiens [Ogawa 2014]
- 0.598 mM for L-Lys-7-amido-4-methylcoumarin (mutant enzyme F297Y, at pH 7.4 and 37°C); Homo sapiens [Ohnishi 2015]
- 0.6 mM for L-Arg-4-nitroanilide (pH 8.0, 30°C); Bacillus subtilis [Fundoiano-Hershcovitz 2005]
- 0.85 mM for L-Lys-4-nitroanilide (pH 8.0, 30°C); Bacillus subtilis [Fundoiano-Hershcovitz 2005]
- 1.2 mM for L-Lys-p-nitroanilide; Bos taurus [Blahovec 1985]
- 10 mM for L-Ala-4-nitroanilide (pH 8.0, 30°C); Bacillus subtilis [Fundoiano-Hershcovitz 2005]
- 13.5 mM for Leu-Gly (pH 7.5, 37°C); Escherichia coli [Suzuki 2001]
- 19 mM for L-Val-4-nitroanilide (pH 8.0, 30°C); Bacillus subtilis [Fundoiano-Hershcovitz 2005]
- 3.6 mM for L-Leu-4-nitroanilide (pH 8.0, 30°C); Bacillus subtilis [Fundoiano-Hershcovitz 2005]
- 4.9 mM for Leu-4-nitroanilide (pH 7.5, 37°C); Escherichia coli [Suzuki 2001]
- 7.8 mM for Cys-Gly (pH 7.5, 37°C); Escherichia coli [Suzuki 2001]

kcat:
- 0.037-0.23 s-1 for L-Lys-2-naphthylamide (mutant enzyme D405E); Rattus norvegicus [Fukasawa 2006]
- 0.043 s-1 for L-Ala-Ala-Pro-Leu-4-nitroanilide (pH 7.2, -1°C); Colwellia psychrerythraea [Huston 2004]
- 0.13 s-1 for L-Ala-Ala-Pro-Leu-4-nitroanilide (pH 7.2, 9°C); Colwellia psychrerythraea [Huston 2004]
- 0.36 s-1 for L-Ala-Ala-Pro-Leu-4-nitroanilide (pH 7.2, 19°C); Colwellia psychrerythraea [Huston 2004]
- 0.37 s-1 for L-Ala-4-nitroanilide (pH 8.0, 30°C); Bacillus subtilis [Fundoiano-Hershcovitz 2005]
- 0.43 s-1 for L-Val-4-nitroanilide (pH 8.0, 30°C); Bacillus subtilis [Fundoiano-Hershcovitz 2005]
- 0.47 s-1 for Met-enkephalin (pH 7.4, 37°C, wild-type); Homo sapiens [Ogawa 2014]
- 0.48 s-1 for Met-enkephalin (pH 7.4, 37°C, mutant Q169N); Homo sapiens [Ogawa 2014]
- 0.49 s-1 for L-Arg-2-naphthylamide (mutant enzyme D405A); Rattus norvegicus [Fukasawa 2006]
- 0.83 s-1 for L-Lys-2-naphthylamide (mutant enzyme D405A); Rattus norvegicus [Fukasawa 2006]
- 1 s-1 for L-Tyr-2-naphthylamide (mutant enzyme D405A); Rattus norvegicus [Fukasawa 2006]
- 1.07 s-1 for Arg-Met-enkephalin (pH 7.4, 37°C, mutant Q169N); Homo sapiens [Ogawa 2014]
- 1.56 s-1 for L-Lys-7-amido-4-methylcoumarin (mutant enzyme F297Y, at pH 7.4 and 37°C); Homo sapiens [Ohnishi 2015]
- 1.95 s-1 for Lys 4-methylcoumarin 7-amide (pH 7.4, 37°C, mutant Q169N); Homo sapiens [Ogawa 2014]
- 1.99 s-1 for kallidin (pH 7.4, 37°C, mutant Q169N); Homo sapiens [Ogawa 2014]
- 10 s-1 for L-Lys-4-nitroanilide (pH 8.0, 30°C); Bacillus subtilis [Fundoiano-Hershcovitz 2005]
- 10700 s-1 for Cys-Gly (pH 7.5, 37°C); Escherichia coli [Suzuki 2001]
- 11.5 s-1 for L-Arg-2-naphthylamide (mutant enzyme D405E); Rattus norvegicus [Fukasawa 2006]
- 11.7 s-1 for L-Arg-2-naphthylamide (mutant enzyme E268Q); Rattus norvegicus [Fukasawa 2006]
- 12 s-1 for L-Arg-2-naphthylamide (mutant enzyme E26oQ); Rattus norvegicus [Fukasawa 2006]
- 12.9 s-1 for L-Lys-7-amido-4-methylcoumarin (wild type enzyme, at pH 7.4 and 37°C); Homo sapiens [Ohnishi 2015]
- 13.5 s-1 for L-Arg-2-naphthylamide (mutant enzyme E414Q); Rattus norvegicus [Fukasawa 2006]
- 14.9 s-1 for Lys 4-methylcoumarin 7-amide (pH 7.4, 37°C, wild-type); Homo sapiens [Ogawa 2014]
- 19.6 s-1 for L-Arg-2-naphthylamide (mutant enzyme D406N); Rattus norvegicus [Fukasawa 2006]
- 2.1 s-1 for L-Arg-2-naphthylamide (mutant enzyme D405N); Rattus norvegicus [Fukasawa 2006]
- 2.1 s-1 for L-Tyr-2-naphthylamide (wild type enzyme); Rattus norvegicus [Fukasawa 2006]
- 2.3 s-1 for Arg-4-methylcoumaryl-7-amide (pH 7.5, 37°C); Homo sapiens [Tanioka 2003]
- 2.3 s-1 for L-Arg-2-naphthylamide (pH 7.4, 37°C, mutant Y441F); Rattus norvegicus [Cadel 2015]
- 2.35 s-1 for kallidin (pH 7.4, 37°C, wild-type); Homo sapiens [Ogawa 2014]
- 2.95 s-1 for L-Arg-7-amido-4-methylcoumarin (mutant enzyme F297Y, at pH 7.4 and 37°C); Homo sapiens [Ohnishi 2015]
- 20 s-1 for L-Arg-2-naphthylamide; Rattus norvegicus [Pham 2007]
- 23.6 s-1 for L-Lys-2-naphthylamide (wild type enzyme); Rattus norvegicus [Fukasawa 2006]
- 24.1 s-1 for L-Arg-2-naphthylamide (mutant enzyme E267Q); Rattus norvegicus [Fukasawa 2006]
- 25 s-1 for L-Arg-2-naphthylamide (pH 7.4, 37°C, wild-type); Rattus norvegicus [Cadel 2015]
- 3 s-1 for L-Lys-2-naphthylamide; Rattus norvegicus [Pham 2007]
- 3.63 s-1 for Arg-Met-enkephalin (pH 7.4, 37°C, wild-type); Homo sapiens [Ogawa 2014]
- 307 s-1 for Leu-4-nitroanilide (pH 7.5, 37°C); Escherichia coli [Suzuki 2001]
- 34 s-1 for L-Arg-4-nitroanilide (pH 8.0, 30°C); Bacillus subtilis [Fundoiano-Hershcovitz 2005]
- 38 s-1 for L-Arg-2-naphthylamide (mutant enzyme D315N); Rattus norvegicus [Fukasawa 2006]
- 4.06 s-1 for Arg 4-methylcoumarin 7-amide (pH 7.4, 37°C, mutant Q169N); Homo sapiens [Ogawa 2014]
- 4.8 s-1 for L-Arg-2-naphthylamide (pH 7.4, 37°C, mutant Y409F); Rattus norvegicus [Cadel 2015]
- 43 s-1 for L-Arg-7-amido-4-methylcoumarin (at pH 7.4 and 28°C); Rattus norvegicus [Cadel 2019]
- 51.8 s-1 for L-Arg-2-naphthylamide (mutant enzyme E256Q); Rattus norvegicus [Fukasawa 2006]
- 53.1 s-1 for Arg-beta-naphthylamide (Ap-B); Rattus norvegicus [Hirose 2006]
- 53.1 s-1 for L-Arg-2-naphthylamide (recombinant Ap-B, at pH 7.4 and 25°C); Rattus norvegicus [Hirose 2006]
- 53.3 s-1 for L-Arg-2-naphthylamide (mutant enzyme E388Q); Rattus norvegicus [Fukasawa 2006]
- 54.1 s-1 for L-Arg-2-naphthylamide (wild type enzyme); Rattus norvegicus [Fukasawa 2006]
- 55 s-1 for L-Leu-4-nitroanilide (pH 8.0, 30°C); Bacillus subtilis [Fundoiano-Hershcovitz 2005]
- 6.3 s-1 for L-Arg-2-naphthylamide (mutant enzyme E410Q); Rattus norvegicus [Fukasawa 2006]
- 60 s-1 for L-Arg-2-naphthylamide (mutant enzyme E387Q); Rattus norvegicus [Fukasawa 2006]
- 6630 s-1 for Leu-Gly (pH 7.5, 37°C); Escherichia coli [Suzuki 2001]
- 69.47 s-1 for L-Arg-2-naphthylamide (metal-substituted enzyme form Co(II)-Ap-B, at pH 7.4 and 25°C); Rattus norvegicus [Hirose 2006]
- 69.5 s-1 for Arg-beta-naphthylamide (Co(II)-Ap-B); Rattus norvegicus [Hirose 2006]
- 79.3 s-1 for L-Lys-2-naphthylamide (mutant enzyme D405E); Rattus norvegicus [Fukasawa 2006]
- 9.27 s-1 for Arg 4-methylcoumarin 7-amide (pH 7.4, 37°C, wild-type); Homo sapiens [Ogawa 2014]
- 9.4 s-1 for L-Arg-2-naphthylamide (pH 7.4, 37°C, mutant Y229H); Rattus norvegicus [Cadel 2015]
- 9.64 s-1 for L-Arg-7-amido-4-methylcoumarin (wild type enzyme, at pH 7.4 and 37°C); Homo sapiens [Ohnishi 2015]

kcat/KM:
- 1 mM-1 s-1 for Met-enkephalin (pH 7.4, 37°C, mutant Q169N); Homo sapiens [Ogawa 2014]
- 10.4 mM-1 s-1 for Arg-Met-enkephalin (pH 7.4, 37°C, mutant Q169N); Homo sapiens [Ogawa 2014]
- 14.2 mM-1 s-1 for L-Arg-7-amido-4-methylcoumarin (mutant enzyme F297Y, at pH 7.4 and 37°C); Homo sapiens [Ohnishi 2015]
- 154 mM-1 s-1 for L-Arg-2-naphthylamide (pH 7.4, 37°C, wild-type); Rattus norvegicus [Cadel 2015]
- 156 mM-1 s-1 for kallidin (pH 7.4, 37°C, wild-type); Homo sapiens [Ogawa 2014]
- 157 mM-1 s-1 for L-Arg-2-naphthylamide (pH 7.4, 37°C, mutant Y229H); Rattus norvegicus [Cadel 2015]
- 173 mM-1 s-1 for Arg-Met-enkephalin (pH 7.4, 37°C, wild-type); Homo sapiens [Ogawa 2014]
- 175000 mM-1 s-1 for Arg 4-methylcoumarin 7-amide (pH 7.4, 37°C, wild-type); Homo sapiens [Ogawa 2014]
- 182 mM-1 s-1 for L-Arg-7-amido-4-methylcoumarin (wild type enzyme, at pH 7.4 and 37°C); Homo sapiens [Ohnishi 2015]
- 19 mM-1 s-1 for Met-enkephalin (pH 7.4, 37°C, wild-type); Homo sapiens [Ogawa 2014]
- 2.61 mM-1 s-1 for L-Lys-7-amido-4-methylcoumarin (mutant enzyme F297Y, at pH 7.4 and 37°C); Homo sapiens [Ohnishi 2015]
- 30.1 mM-1 s-1 for kallidin (pH 7.4, 37°C, mutant Q169N); Homo sapiens [Ogawa 2014]
- 3440 mM-1 s-1 for Lys 4-methylcoumarin 7-amide (pH 7.4, 37°C, mutant Q169N); Homo sapiens [Ogawa 2014]
- 39.9 mM-1 s-1 for L-Lys-7-amido-4-methylcoumarin (wild type enzyme, at pH 7.4 and 37°C); Homo sapiens [Ohnishi 2015]
- 39200 mM-1 s-1 for Lys 4-methylcoumarin 7-amide (pH 7.4, 37°C, wild-type); Homo sapiens [Ogawa 2014]
- 48 mM-1 s-1 for L-Arg-2-naphthylamide (pH 7.4, 37°C, mutant Y409F); Rattus norvegicus [Cadel 2015]
- 51 mM-1 s-1 for L-Arg-2-naphthylamide (pH 7.4, 37°C, mutant Y441F); Rattus norvegicus [Cadel 2015]
- 52400 mM-1 s-1 for Arg 4-methylcoumarin 7-amide (pH 7.4, 37°C, mutant Q169N); Homo sapiens [Ogawa 2014]

Specific activity:
- 0.00011 µmol/min/mg (plasma enzyme, 37°C); Oncorhynchus mykiss [Agirregoitia 2005]
- 0.00012 µmol/min/mg (plasma enzyme, 20°C); Oncorhynchus mykiss [Agirregoitia 2005]
- 0.0003 µmol/min/mg (plasma enzyme, 20°C); Rattus norvegicus [Agirregoitia 2005]
- 0.00031 µmol/min/mg (plasma enzyme, 20°C); Sparus aurata [Agirregoitia 2005]
- 0.00082 µmol/min/mg (plasma enzyme, 37°C); Sparus aurata [Agirregoitia 2005]
- 0.0011 µmol/min/mg (plasma enzyme, 37°C); Rattus norvegicus [Agirregoitia 2005]
- 0.0016 µmol/min/mg (normal healthy rats and rats treated/deprived with salt and water, soluble fraction of adrenal gland); Rattus norvegicus [Gasparello-Clemente 2003]
- 0.0018 µmol/min/mg (normal healthy rats and rats treated/deprived with salt and water, soluble fraction of lung); Rattus norvegicus [Gasparello-Clemente 2003]
- 0.002 µmol/min/mg (normal healthy rats and rats treated/deprived with salt and water, soluble fraction of heart); Rattus norvegicus [Gasparello-Clemente 2003]
- 0.0024 µmol/min/mg (normal healthy rats and rats treated/deprived with salt and water, soluble fraction of kidney cortex); Rattus norvegicus [Gasparello-Clemente 2003]
- 0.0042 µmol/min/mg (normal healthy rats and rats treated/deprived with salt and water, soluble fraction of kidney medulla); Rattus norvegicus [Gasparello-Clemente 2003]
- 0.06708 µmol/min/mg (after purification); Capra aegagrus [Bogra 2009a]
- 0.1 µmol/min/mg (Cu(II)-Ap-B); Rattus norvegicus [Hirose 2006]
- 0.1 µmol/min/mg (metal-substituted enzyme form Cu(II)-Ap-B, using L-Arg-2-naphthylamide as a substrate, at pH 7.4 and 25°C); Rattus norvegicus [Hirose 2006]
- 0.63 µmol/min/mg (purified enzyme); Ustilago maydis [Mercado-Flores 2004]
- 1.17 µmol/min/mg; Latilactobacillus sakei [Sanz 2002]
- 12.5 µmol/min/mg (Ap-B); Rattus norvegicus [Hirose 2006]
- 12.5 µmol/min/mg (recombinant Ap-B, using L-Arg-2-naphthylamide as a substrate, at pH 7.4 and 25°C); Rattus norvegicus [Hirose 2006]
- 14.3 µmol/min/mg; Rattus norvegicus [Fukasawa 1996]
- 140 µmol/min/mg; Rattus norvegicus [Hopsu-Havu 1967]
- 140 µmol/min/mg (purified enzyme, substrate L-Tyr 7-amido-4-methylcoumarin); Toxoplasma gondii [Berthonneau 2000]
- 2.16 µmol/min/mg; Homo sapiens [Yamada 1994]
- 26 µmol/min/mg; Bos taurus [Blahovec 1985]
- 26 µmol/min/mg (purified enzyme, substrate N-succinyl-Gly-Pro-Leu-Gly-Pro 7-amido-4-methylcoumarin); Toxoplasma gondii [Berthonneau 2000]
- 263.7 µmol/min/mg (purified enzyme, substrate L-Arg 7-amido-4-methylcoumarin); Toxoplasma gondii [Berthonneau 2000]
- 27 µmol/min/mg; Homo sapiens [Fukasawa 1996]
- 297.9 µmol/min/mg (purified enzyme); Capnocytophaga granulosa [Ohishi 2005]
- 55 µmol/min/mg (purified enzyme, substrate L-Leu 7-amido-4-methylcoumarin); Toxoplasma gondii [Berthonneau 2000]
- 64 µmol/min/mg (purified recombinant enzyme); Bacillus subtilis [Fundoiano-Hershcovitz 2005]
- 6974 µmol/min/mg; Homo sapiens [Nagata 1991]
- 9.9 µmol/min/mg; Sus scrofa [Kawata 1980a]
- 9.9 µmol/min/mg (Co(II)-Ap-B); Rattus norvegicus [Hirose 2006]
- 9.9 µmol/min/mg (metal-substituted enzyme form Co(II)-Ap-B, using L-Arg-2-naphthylamide as a substrate, at pH 7.4 and 25°C); Rattus norvegicus [Hirose 2006]

Function:
- LTA4H folds into three domains and creates a deep cleft harboring the catalytic Zn2+ site, forming the active site with an L-shaped hydrophobic pocket deep into the protein; Homo sapiens [Lu 2017]
- malfunction (LTB4 levels are persistently elevated in bronchoalveolar lavage fluid (BALF) of lipopolysaccharide (LPS)-induced ALI, and the leukotriene levels in pulmonary edema fluid are significantly higher in ALI patients compared to control patients with hydrostatic pulmonary edema. In addition, LTB4 level is increased in lung homogenates, and BALF of patients with IPF and the level of LTB4 correlate with the extent of fibrosis in histological sections); Homo sapiens [Lu 2017]
- physiological function (leukotriene A4 hydrolase (LTA4H) is a bifunctional enzyme that exhibits LTA4H and aminopeptidase activities); Homo sapiens [Zhang 2017]
- physiological function (leukotriene A4 hydrolase (LTA4H) is a bifunctional enzyme that exhibits LTA4H and aminopeptidase activities, it is a key enzyme in the biosynthesis of leukotriene B4 (LTB4). LTA4H is well-known to regulate chemotactic activity of human neutrophils. LTB4 is secreted by neutrophils at inflammation sites in response to formyl peptides, playing an important role in neutrophil activation and migration to formyl peptides); Homo sapiens [Lu 2017]
- physiological function (when murine ACE2 is given to mice for 4 weeks, a marked increase in serum ACE2 activity is detected. ACE2 leads to the dissipation of Ang II with formation of Ang (1-7)); Mus musculus [Ye 2012]

Localisation:
- subcellular localization, overview; Rattus norvegicus [Petrov 2004]
- acrosome (of germinal cells, proacrosmic granule of round spermatids); Rattus norvegicus [Foulon 2004, Cadel 2004]
- cell wall (enzyme I); Streptococcus mitis [Hiraoka 1985]
- chloroplast stroma; Pisum sativum [Cook 1997]
- cytoplasm (of late spermatids); Rattus norvegicus [Foulon 2004]
- cytoplasmic membrane; Streptococcus sanguinis [Floderus 1990]
- cytosol; Aspergillus parasiticus, Homo sapiens, Rattus norvegicus, Bos taurus, Vittaforma corneae [Sharma 1989, Mendz 1989, Harbeson 1988, Lauffart 1988b, Ishiura 1987, Blahovec 1985, Maekinen 1972, Maekinen 1970b, Petrov 2004, Millership 2002, Hui 2006]
- endoplasmic reticulum (lumenal side); Homo sapiens [Tanioka 2003]
- extracellular; Streptococcus gordonii, Colwellia psychrerythraea, Rattus norvegicus, Mus musculus, Bos taurus [Goldstein 2002, Huston 2004, Petrov 2004, Cadel 2004]
- extracellular (plasma); Rattus norvegicus, Oncorhynchus mykiss, Sparus aurata [Agirregoitia 2005]
- extracellular (the enzyme is secreted); Homo sapiens [Cadel 2004]
- extracellular (the enzyme is secreted, in PC-12 cells the active enzyme is associated to the external surface of the plassma mamabrane); Rattus norvegicus [Foulon 2004, Cadel 2004]
- extracellular matrix; Mus musculus, Homo sapiens, Rattus norvegicus, Bos taurus [Cadel 2004]
- Golgi apparatus (of germinal cells); Rattus norvegicus [Foulon 2004, Cadel 2004]
- membrane; Rattus norvegicus [Petrov 2004]
- membrane (synaptic membrane); Rattus norvegicus [Hui 2006]
- periplasm (or loosly associated with cytoplasmic membrane, enzyme II); Streptococcus mitis [Hiraoka 1985]
- secondary lysosome (of late spermatids); Rattus norvegicus [Foulon 2004]
- secretory vesicle; Rattus norvegicus [Hwang 2008]
- secretory vesicle (from Jurkat lymphocytes); Homo sapiens [Cadel 2004]
- secretory vesicle (from pituitary gland, associated to membrane); Bos taurus [Cadel 2004]
- secretory vesicle (present in secretory vesicles that contain cathepsin L with the neuropeptides enkephalin and neuropeptide Y); Rattus norvegicus, Bos taurus [Hwang 2007]
- secretory vesicle (synaptic-like vesicles in brain); Rattus norvegicus [Cadel 2004]
- soluble; Toxoplasma gondii, Rattus norvegicus [Berthonneau 2000, Gasparello-Clemente 2003]
- soluble (intracellular); Rattus norvegicus, Oncorhynchus mykiss, Sparus aurata [Agirregoitia 2005]

Enzyme: EC 3.4.11.6: aminopeptidase B.

References:
[Sharma 1989] Sharma, A.; Padwal-Desai, S.R.; Ninjoor, V. Intracellular hydrolases of Aspergillus parasiticus and Aspergillus flavus (1989), Biochem. Biophys. Res. Commun., 159, 464-471.
[Mendz 1989] Mendz, G.L.; McCall, M.N.; Kuchel, P.W. Characterization of leukocyte enzymes involved in the release of amino acids in incubated blood cell lysates (1989), J. Biol. Chem., 264, 2108-2117.
[Harbeson 1988] Harbeson, S.L.; Rich, D.H. Inhibition of arginine aminopeptidase by bestatin and arphamenine analogues. Evidence for a new mode of binding to aminopeptidases (1988), Biochemistry, 27, 7301-7310.
[Lauffart 1988b] Lauffart, B.; McDermott, J.; Jones, P.; Mantle, D. Amino acid inhibition of aminopeptidases purified from human cerebral cortex (1988), Biochem. Soc. Trans., 16, 849-850.
[Ishiura 1987] Ishiura, S.; Yamamoto, T.; Yamamoto, M.; Nojima, M.; Aoyagi, T.; Sugita, H. Human skeletal muscle contains two major aminopeptidases: an anion-activated aminopeptidase B and an aminopeptidase M-like enzyme (1987), J. Biochem., 102, 1023-1031.
[Hiraoka 1985] Hiraoka, B.Y. Immunochemical properties and intracellular localization of two molecular forms of arginine aminopeptidase in Streptococcus mitis ATCC 9811 (1985), Biochim. Biophys. Acta, 841, 166-172.
[Blahovec 1985] Blahovec, J.; Bartik, M.; Kasafirek, E. Isolation and partial characterization of bovine liver aminopeptidase B (1985), Collect. Czech. Chem. Commun., 50, 1249-1257.
[Mantle 1984] Mantle, D.; Lauffart, B.; Pennington, R.J.T. Purification and partial characterization of arginine aminopeptidases from human skeletal muscle (1984), Biochem. Soc. Trans., 12, 826-827.
[Hiraoka 1983] Hiraoka, B.Y.; Fukasawa, K.; Harada, M. Purification and characterization of two novel arginine aminopeptidases from Streptococcus mitis ATCC 9811 (1983), J. Biochem., 94, 1201-1208.
[Soederling 1983b] Soederling, E. Substrate specificities of Cl- -activated arginine aminopeptidases from human and rat origin (1983), Arch. Biochem. Biophys., 220, 1-10.
[Soederling 1982] Soederling, E. Effect of Cl- on the function of the Cl- -activated arginine aminopeptidase purified from human erythrocytes (1982), Arch. Biochem. Biophys., 216, 105-115.
[Kawata 1980a] Kawata, S.; Takayama, S.; Ninimiya, K.; Makisumi, S. Purification and some properties of porcine liver aminopeptidase B (1980), J. Biochem., 88, 1025-1032.
[Kawata 1980b] Kawata, S.; Takayama, S.; Ninomiya, K.; Makisumi, S. Porcine liver aminopeptidase B. Substrate specificity and inhibition by amino acids (1980), J. Biochem., 88, 1601-1605.
[Maekinen 1972] Maekinen, K.K. Evidence for the aggregation of aminopeptidase B during storage and breakdown of the aggregate by substrate and serum albumin (1972), Biochim. Biophys. Acta, 271, 413-418.
[Maekinen 1970b] Maekinen, P.L.; Raekallio, J.; Maekinen, K.K. On the localization of aminopeptidase B and separation of its two molecular forms by automated recycling chromatography (1970), Acta Chem. Scand., 24, 1101-1102.
[Maekinen 1967b] Maekinen, K.K.; Hopsu-Havu, V.K. The active centre of aminopeptidase B. II. Kinetic studies (1967), Enzymologia, 32, 347-363.
[Hopsu-Havu 1967] Hopsu-Havu, V.K.; Maekinen, K.K. A simplified method for purification of rat liver aminopeptidase B (1967), Arch. Biochem. Biophys., 118, 257-258.
[Cadel 1995] Cadel, S.; Pierotti, A.R.; Foulon, T.; Creminon, C.; Barre, N.; Segretain, D.; Cohen, P. Aminopeptidase B in the rat testes: isolation, functional properties and cellular localization in the seminiferous tubules (1995), Mol. Cell. Endocrinol., 110, 149-160.
[Cook 1997] Cook, M.; Adam, Z. Purification and characterization of an arginyl peptidase from the chloroplast stroma of pea seedlings (1997), Plant Physiol. Biochem., 35, 163-168.
[Fukasawa 1996] Fukasawa, K.M.; Fukasawa, K.; Kanai, M.; Fujii, S.; Harada, M. Molecular cloning and expression of rat liver aminopeptidase B (1996), J. Biol. Chem., 271, 30731-30735.
[Yamada 1994] Yamada, M.; Sukenaga, Y.; Fujii, H.; Abe, F.; Takeuchi, T. Purification and characterization of a ubenimex (Bestatin)-sensitive aminopeptidase B-like enzyme from K562 human chronic myeloid leukemia cells (1994), FEBS Lett., 342, 53-56.
[Nagata 1991] Nagata, Y.; Mizutani, S.; Nomura, S.; Kurauchi, O.; Kasugai, M.; Tomoda, Y. Purification and properties of human placental aminopeptidase B (1991), Enzyme, 45, 165-173.
[Floderus 1990] Floderus, E.; Linder, L.E.; Sund, M.S. Characterization of membrane-associated arginine aminopeptidase in Streptococcus sanguis 903 (1990), Curr. Microbiol., 21, 145-149.
[Sanz 2002] Sanz, Y.; Toldra, F. Purification and characterization of an arginine aminopeptidase from Lactobacillus sakei (2002), Appl. Environ. Microbiol., 68, 1980-1987.
[Suzuki 2001] Suzuki, H.; Kamatani, S.; Kumagai, H. Purification and characterization of aminopeptidase B from Escherichia coli K-12 (2001), Biosci. Biotechnol. Biochem., 65, 1549-1558.
[Goldstein 2002] Goldstein, J.M.; Nelson, D.; Kordula, T.; Mayo, J.A.; Travis, J. Extracellular arginine aminopeptidase from Streptococcus gordonii FSS2 (2002), Infect. Immun., 70, 836-843.
[Tanioka 2003] Tanioka, T.; Hattori, A.; Masuda, S.; Nomura, Y.; Nakayama, H.; Mizutani, S.; Tsujimoto, M. Human leukocyte-derived arginine aminopeptidase. The third member of the oxytocinase subfamily of aminopeptidases (2003), J. Biol. Chem., 278, 32275-32283.
[Huston 2004] Huston, A.L.; Methe, B.; Deming, J.W. Purification, characterization, and sequencing of an extracellular cold-active aminopeptidase produced by marine psychrophile Colwellia psychrerythraea strain 34H (2004), Appl. Environ. Microbiol., 70, 3321-3328.
[Petrov 2004] Petrov, V.V.; Fagard, R.H.; Lijnen, P.J. Arginine-aminopeptidase in rat cardiac fibroblastic cells participates in angiotensin peptide turnover (2004), Cardiovasc. Res., 61, 724-735.
[Berthonneau 2000] Berthonneau, J.; Rodier, M.H.; El Moudni, B.; Jacquemin, J.L. Toxoplasma gondii: Purification and characterization of an immunogenic metallopeptidase (2000), Exp. Parasitol., 95, 158-162.
[Mercado-Flores 2004] Mercado-Flores, Y.; Noriega-Reyes, Y.; Ramirez-Zavala, B.; Hernandez-Rodriguez, C.; Villa-Tanaca, L. Purification and characterization of aminopeptidase (pumAPE) from Ustilago maydis (2004), FEMS Microbiol. Lett., 234, 247-253.
[Fundoiano-Hershcovitz 2005] Fundoiano-Hershcovitz, Y.; Rabinovitch, L.; Shulami, S.; Reiland, V.; Shoham, G.; Shoham, Y. The ywad gene from Bacillus subtilis encodes a double-zinc aminopeptidase (2005), FEMS Microbiol. Lett., 243, 157-163.
[Foulon 2004] Foulon, T.; Cadel, S.; Piesse, C.; Cohen, P. Aminopeptidase B (2004), Handbook of Proteolytic Enzymes (Barrett, J. ; Rawlings, N. D. ; Woessner, J. F. , eds) Academic Press, 1, 328-332.
[Agirregoitia 2005] Agirregoitia, N.; Laiz-Carrion, R.; Varona, A.; Rio, M.P.; Mancera, J.M.; Irazusta, J. Distribution of peptidase activity in teleost and rat tissues (2005), J. Comp. Physiol. B, 175, 433-444.
[Millership 2002] Millership, J.J.; Chappell, C.; Okhuysen, P.C.; Snowden, K.F. Characterization of aminopeptidase activity from three species of microsporidia: Encephalitozoon cuniculi, Encephalitozoon hellem, and Vittaforma corneae (2002), J. Parasitol., 88, 843-848.
[Ohishi 2005] Ohishi, K.; Yamamoto, T.; Tomofuji, T.; Tamaki, N.; Watanabe, T. Isolation and characterization of aminopeptidase from Capnocytophaga granulosa ATCC 51502 (2005), Oral Microbiol. Immunol., 20, 67-72.
[Gasparello-Clemente 2003] Gasparello-Clemente, E.; Casis, L.; Varona, A.; Gil, J.; Irazusta, J.; Silveira, P.F. Aminopeptidases in visceral organs during alterations in body fluid volume and osmolality (2003), Peptides, 24, 1367-1372.
[Cadel 2004] Cadel, S.; Piesse, C.; Gouzy-Darmon, C.; Cohen, P.; Foulon, T. Arginyl aminopeptidase (2004), Proteases in Biology and Disease (Hooper, N. M. ; Lendeckel, U. ) Springer, 2, 113-126.
[Fukasawa 2006] Fukasawa, K.M.; Hirose, J.; Hata, T.; Ono, Y. Aspartic acid 405 contributes to the substrate specificity of aminopeptidase B (2006), Biochemistry, 45, 11425-11431.
[Hirose 2006] Hirose, J.; Ohsaki, T.; Nishimoto, N.; Matuoka, S.; Hiromoto, T.; Yoshida, T.; Minoura, T.; Iwamoto, H.; Fukasawa, K.M. Characterization of the metal-binding site in aminopeptidase B (2006), Biol. Pharm. Bull., 29, 2378-2382.
[Pham 2007] Pham, V.L.; Cadel, M.S.; Gouzy-Darmon, C.; Hanquez, C.; Beinfeld, M.C.; Nicolas, P.; Etchebest, C.; Foulon, T. Aminopeptidase B, a glucagon-processing enzyme: site directed mutagenesis of the Zn2+-binding motif and molecular modelling (2007), BMC Biochem., 8, 21.
[Hwang 2007] Hwang, S.R.; ONeill, A.; Bark, S.; Foulon, T.; Hook, V. Secretory vesicle aminopeptidase B related to neuropeptide processing: molecular identification and subcellular localization to enkephalin- and NPY-containing chromaffin granules (2007), J. Neurochem., 100, 1340-1350.
[Hui 2006] Hui, M.; Hui, K.S. A novel aminopeptidase with highest preference for lysine (2006), Neurochem. Res., 31, 95-102.
[Hwang 2008] Hwang, S.R.; Hook, V. Zinc regulation of aminopeptidase B involved in neuropeptide production (2008), FEBS Lett., 582, 2527-2531.
[Bogra 2009a] Bogra, P.; Singh, J.; Singh, H. Immobilization of goat brain aminopeptidase B in calcium alginate beads (2009), Biocatal. Biotransform., 27, 96-101.
[Bogra 2009b] Bogra, P.; Singh, J.; Singh, H. Purification and characterization of aminopeptidase B from goat brain (2009), Process Biochem., 44, 776-780.
[Ogawa 2014] Ogawa, Y.; Ohnishi, A.; Goto, Y.; Sakuma, Y.; Watanabe, J.; Hattori, A.; Tsujimoto, M. Role of glutamine-169 in the substrate recognition of human aminopeptidase B (2014), Biochim. Biophys. Acta, 1840, 1872-1881.
[Cadel 2015] Cadel, S.; Darmon, C.; Pernier, J.; Herve, G.; Foulon, T. The M1 family of vertebrate aminopeptidases: Role of evolutionarily conserved tyrosines in the enzymatic mechanism of aminopeptidase B (2015), Biochimie, 109, 67-77.
[Ye 2012] Ye, M.; Wysocki, J.; Gonzalez-Pacheco, F.R.; Salem, M.; Evora, K.; Garcia-Halpin, L.; Poglitsch, M.; Schuster, M.; Batlle, D. Murine recombinant angiotensin-converting enzyme 2: effect on angiotensin II-dependent hypertension and distinctive angiotensin-converting enzyme 2 inhibitor characteristics on rodent and human angiotensin-converting enzyme 2 (2012), Hypertension, 60, 730-740.
[Cadel 2019] Cadel, S.; Darmon, C.; Desert, A.; Mahbouli, M.; Piesse, C.; Ghelis, T.; Lafont, R.; Foulon, T. The effects of curcumin, mangiferin, resveratrol and other natural plant products on aminopeptidase B activity (2019), Biochem. Biophys. Res. Commun., 512, 832-837 .
[Ohnishi 2015] Ohnishi, A.; Watanabe, J.; Ogawa, Y.; Goto, Y.; Hattori, A.; Tsujimoto, M. Involvement of phenylalanine 297 in the construction of the substrate pocket of human aminopeptidase B (2015), Biochemistry, 54, 6062-6070 .
[Zhang 2017] Zhang, F.; Wu, D.; Wang, G.; Hou, S.; Ou-Yang, P.; Huang, J.; Xu, X. Synthesis and biological evaluation of novel 1,2,3-benzotriazin-4-one derivatives as leukotriene A4 hydrolase aminopeptidase inhibitors (2017), Chin. Chem. Lett., 28, 1044-1048 .
[Lu 2017] Lu, W.; Yao, X.; Ouyang, P.; Dong, N.; Wu, D.; Jiang, X.; Wu, Z.; Zhang, C.; Xu, Z.; Tang, Y.; Zou, S.; Liu, M.; Li, J.; Zeng, M.; Lin, P.; Cheng, F.; Huang, J. Drug repurposing of histone deacetylase inhibitors that alleviate neutrophilic inflammation in acute lung injury and idiopathic pulmonary fibrosis via inhibiting leukotriene A4 hydrolase and blocking LTB4 biosynthesis (2017), J. Med. Chem., 60, 1817-1828 .